# HELLS (helicase, lymphoid specific)

Organism: Homo sapiens
Source: CollecTRI2
Regulator class: candidate transcription cofactor
Content: signed links from curated resources and from text mining of abstracts (ExTRI2); counts in brackets are statements of an increase or a decrease

Activated targets (22):
- KMT2A (lysine methyltransferase 2A): ExTRI2; PMID 22157815
- GINS4 (GINS complex subunit 4): ExTRI2 (2 up, 0 down); PMID 31253190
- PAK2 (p21 (RAC1) activated kinase 2): ExTRI2; PMID 33504766
- FADS2 (fatty acid desaturase 2): ExTRI2; PMID 28900510
- CYP24A1 (cytochrome P450 family 24 subfamily A member 1): ExTRI2; PMID 37414755
- SLC7A11 (solute carrier family 7 member 11): ExTRI2 (2 up, 0 down); PMID 37492786, 33002417
- DNMT3B (DNA methyltransferase 3 beta): ExTRI2; PMID 22461910
- RB1 (RB transcriptional corepressor 1): ExTRI2; PMID 32071286
- DNMT1 (DNA methyltransferase 1): ExTRI2 (2 up, 0 down); PMID 32900989, 22461910
- LINC00336 (long independently transcribed non-coding RNA 336): ExTRI2; PMID 30787392
- E2F3 (E2F transcription factor 3): ExTRI2; PMID 32071286
- SLC11A1 (solute carrier family 11 member 1): ExTRI2 (2 up, 0 down); PMID 8529105, 10417735, 7665187, 8757814, 8871656, 7789986, 8649447, 10594973 and 2 more
- TET2 (tet methylcytosine dioxygenase 2): ExTRI2; PMID 29109788
- RHOA (ras homolog family member A): ExTRI2; PMID 33504766
- ELAVL1 (ELAV like RNA binding protein 1): ExTRI2; PMID 30787392
- PRODH (proline dehydrogenase 1): ExTRI2; PMID 31911619
- CENPF (centromere protein F): ExTRI2; PMID 31066149
- HDAC2 (histone deacetylase 2): ExTRI2; PMID 32900989
- RHOU (ras homolog family member U): ExTRI2; PMID 33504766
- SLC2A1 (solute carrier family 2 member 1): ExTRI2; PMID 28900510
- TXN (thioredoxin): ExTRI2; PMID 37920816
- SCD (stearoyl-CoA desaturase): ExTRI2; PMID 28900510

Repressed targets (17):
- XAF1 (XIAP associated factor 1): ExTRI2; PMID 30516846
- ERVW-1 (endogenous retrovirus group W member 1, envelope): ExTRI2; PMID 23457515
- SPI1 (Spi-1 proto-oncogene): ExTRI2 (0 up, 2 down); PMID 18487951
- CREB3L3 (cAMP responsive element binding protein 3 like 3): ExTRI2; PMID 30516846
- TGFBR3 (transforming growth factor beta receptor 3): ExTRI2 (0 up, 3 down); PMID 33280236
- CDKN2A (cyclin dependent kinase inhibitor 2A): ExTRI2 (0 up, 7 down); PMID 21453717, 19561196, 22461910, 15105378
- TP53 (tumor protein p53): ExTRI2; PMID 31594538
- BMI1 (BMI1 proto-oncogene, polycomb ring finger): ExTRI2; PMID 15105378
- NFE2L2 (NFE2 like bZIP transcription factor 2): ExTRI2 (1 up, 1 down); PMID 38047020
- MIR26B (microRNA 26b): ExTRI2; PMID 29109788
- CDKN1C (cyclin dependent kinase inhibitor 1C): ExTRI2; PMID 15647320
- FBP1 (fructose-bisphosphatase 1): ExTRI2; PMID 30516846
- GLB1 (galactosidase beta 1): ExTRI2; PMID 15611660
- FH (fumarate hydratase): ExTRI2 (0 up, 5 down); PMID 27302170, 35373294, 27473869, 27894338
- POU5F1 (POU class 5 homeobox 1): ExTRI2 (0 up, 4 down); PMID 28621576, 19650037
- IGFBP3 (insulin like growth factor binding protein 3): ExTRI2; PMID 30516846
- CDH1 (cadherin 1): ExTRI2; PMID 30516846

Targets with no sign in the literature, given a positive sign by the database's default rules (7):
- BMP4 (bone morphogenetic protein 4): ExTRI2; PMID 28442710
- FOXA2 (forkhead box A2): ExTRI2; PMID 26658322
- CORO1A (coronin 1A): ExTRI2; PMID 15647320
- FOXA1 (forkhead box A1): ExTRI2; PMID 26658322
- HOXC6 (homeobox C6): ExTRI2; PMID 20161795
- CDKN1A (cyclin dependent kinase inhibitor 1A): ExTRI2; PMID 28442710
- HOXC8 (homeobox C8): ExTRI2; PMID 20161795
